Caption: The regulation of rhein on the crosstalk of PI3K-AKT signaling pathway. In this pathway, AKT is the bridge of the extracellular signal and the nuclear gene expression, affecting some of its downstream pathways. The regulation of rhein on these pathways is probably because of the indirect influence of rhein through hub AKT protein mediation or the direct action to the AKT downstream protein. The protein marked with star is the target of rhein. Red and green star represent negative and positive regulation, respectively.
Paper: A Comprehensive and System Review for the Pharmacological Mechanism of Action of Rhein, an Active Anthraquinone Ingredient. Hao Sun, et al. Front Pharmacol. 2016;7:247. PMC4987408, Figure 4
Pathway figure: Regulation of rhein on the crosstalk of PI3K-AKT signaling pathway
